MNXR165190: reaction in the MetaNetX namespace

Reaction: D-glucose (MNXM1364061) + evatromonoside (MNXM819584) = glucoevatromonoside (MNXM819585) + H2O (WATER)
Mass and charge balanced.
Compounds:
- D-glucose (MNXM1364061; chebi:4167), C6H12O6, charge 0, SMILES OC[C@H]1OC(O)[C@H](O)[C@@H](O)[C@@H]1O
- evatromonoside (MNXM819584; metacycM:CPD-22617), C29H44O7, charge 0, SMILES C[C@H]1O[C@@H](O[C@H]2CC[C@@]3(C)[C@H](CC[C@@H]4[C@@H]3CC[C@]3(C)[C@@H](C5=CC(=O)OC5)CC[C@]43O)C2)C[C@H](O)[C@@H]1O
- glucoevatromonoside (MNXM819585; metacycM:CPD-22618), C35H54O12, charge 0, SMILES C[C@H]1O[C@@H](O[C@H]2CC[C@@]3(C)[C@H](CC[C@@H]4[C@@H]3CC[C@]3(C)[C@@H](C5=CC(=O)OC5)CC[C@]43O)C2)C[C@H](O)[C@@H]1O[C@@H]1O[C@H](CO)[C@@H](O)[C@H](O)[C@H]1O
- H2O (WATER; mnx:WATER), H2O, charge 0, SMILES [H]O[H]
EC numbers: 3.2.1.M22

The same reaction in each source database:
- MetaCyc RXN-20982: glucoevatromonoside + H2O => D-glucopyranose + evatromonoside
